papla-GEM: C5-Branched dibasic acid metabolism
Organism: Papiliotrema laurentii
3 reactions and 4 genes.

1. 2-aceto-2-hydroxybutanoate synthase, EC 2.2.1.6
   2-oxobutanoate + H+ + pyruvate → (S)-2-acetyl-2-hydroxybutanoate + CO2  (mitochondrion)
   Genes: PAPLA_03446

2. 3-isopropylmalate dehydrogenase, EC 1.1.1.85
   (2R,3S)-3-isopropylmalate + NAD → (2S)-2-isopropyl-3-oxosuccinate + H+ + NADH  (cytoplasm)
   Genes: PAPLA_02049 or PAPLA_03179 or PAPLA_03462

3. acetolactate synthase, EC 2.2.1.6
   H+ + 2 pyruvate → 2-acetyllactic acid + CO2  (mitochondrion)
   Genes: PAPLA_03446